Curated chemical-gene interactions, Comparative Toxicogenomics Database
Organism: Rattus norvegicus

The compound results in increased expression of mRNA:
- Bax, Bmf, C1ORF159, Cd40, Cd40lg, Ctsb, Dpysl4, Jph3, Map1lc3a, Traf2 (PMID 24378259)
- Gad2, Kcnd3, Kcnip1 (PMID 25917026)

The compound results in decreased expression of mRNA:
- Birc2, Birc3, Galnt5, Kcnip1, Mag, Or10j3b, S100a7a (PMID 24378259)

The compound results in increased phosphorylation of protein:
- Mapk1, Mapk3 (PMID 22759588)
- Prkaca, Snap25 (PMID 35643327)

The compound results in increased activity of protein:
- Casp3, Casp7, Casp9 (PMID 24378259)

The compound results in increased expression of protein modified form:
- Syn1 (PMID 28132918)

Interactions in context:
- the compound inhibits the reaction [ADRA1B protein results in increased susceptibility to Phenylephrine] (PMID 18480251)
- KCNIP1 mRNA promotes the reaction [the compound results in increased expression of GAD2 mRNA] (PMID 25917026)
- [Bicuculline co-treated with the compound] affects the localization of HDAC5 protein (PMID 15773917)
- KCNIP1 mRNA promotes the reaction [the compound results in increased expression of KCND3 mRNA] (PMID 25917026)
- KCNIP1 mRNA promotes the reaction [the compound results in increased abundance of gamma-Aminobutyric Acid] (PMID 25917026)
- 2-(2-amino-3-methoxyphenyl)-4H-1-benzopyran-4-one inhibits the reaction [the compound results in increased phosphorylation of MAPK1 protein] (PMID 22759588)
- [the compound co-treated with Calcium Chloride] results in increased phosphorylation of MAPK1 protein (PMID 33621091)
- ciproxifan inhibits the reaction [the compound results in increased phosphorylation of MAPK1 protein] (PMID 28132918)
- hispidulin inhibits the reaction [the compound results in increased phosphorylation of MAPK1 protein] (PMID 22759588)
- typhaneoside inhibits the reaction [[the compound co-treated with Calcium Chloride] results in increased phosphorylation of MAPK1 protein] (PMID 33621091)
- 2-(2-amino-3-methoxyphenyl)-4H-1-benzopyran-4-one inhibits the reaction [the compound results in increased phosphorylation of MAPK3 protein] (PMID 22759588)
- [the compound co-treated with Calcium Chloride] results in increased phosphorylation of MAPK3 protein (PMID 33621091)
- ciproxifan inhibits the reaction [the compound results in increased phosphorylation of MAPK3 protein] (PMID 28132918)
- hispidulin inhibits the reaction [the compound results in increased phosphorylation of MAPK3 protein] (PMID 22759588)
- typhaneoside inhibits the reaction [[the compound co-treated with Calcium Chloride] results in increased phosphorylation of MAPK3 protein] (PMID 33621091)
- 2-(2-amino-3-methoxyphenyl)-4H-1-benzopyran-4-one inhibits the reaction [[Bicuculline co-treated with the compound] affects the localization of NCOR2 protein] (PMID 15773917)
- [Bicuculline co-treated with the compound] affects the localization of NCOR2 protein (PMID 15773917)
- KN 62 inhibits the reaction [[Bicuculline co-treated with the compound] affects the localization of NCOR2 protein] (PMID 15773917)
- STO 609 inhibits the reaction [[Bicuculline co-treated with the compound] affects the localization of NCOR2 protein] (PMID 15773917)
- lappaconitine inhibits the reaction [the compound results in increased phosphorylation of PRKACA protein] (PMID 35643327)
- [Bicuculline co-treated with the compound] promotes the reaction [Alitretinoin results in increased activity of RARA protein] (PMID 15773917)
- Dizocilpine Maleate inhibits the reaction [[Bicuculline co-treated with the compound] promotes the reaction [Alitretinoin results in increased activity of RARA protein]] (PMID 15773917)
- KN 62 inhibits the reaction [[Bicuculline co-treated with the compound] promotes the reaction [Alitretinoin results in increased activity of RARA protein]] (PMID 15773917)
- STO 609 inhibits the reaction [[Bicuculline co-treated with the compound] promotes the reaction [Alitretinoin results in increased activity of RARA protein]] (PMID 15773917)
- lappaconitine inhibits the reaction [the compound results in increased phosphorylation of SNAP25 protein] (PMID 35643327)
- [the compound co-treated with Calcium Chloride] results in increased phosphorylation of SYN1 protein (PMID 33621091)
- ciproxifan inhibits the reaction [the compound results in increased expression of SYN1 protein modified form] (PMID 28132918)
- typhaneoside inhibits the reaction [[the compound co-treated with Calcium Chloride] results in increased phosphorylation of SYN1 protein] (PMID 33621091)

Effects on cell and tissue processes:
- the compound results in increased activation of cysteine-type endopeptidase activity, in Hippocampus, Neurons, Cells, Cultured (PMID 25917026)
- carbamylhydrazine promotes the reaction [the compound results in increased activation of cysteine-type endopeptidase activity], in Hippocampus, Neurons, Cells, Cultured (PMID 25917026)
- KCNIP1 mRNA inhibits the reaction [the compound results in increased activation of cysteine-type endopeptidase activity], in Hippocampus, Neurons, Cells, Cultured (PMID 25917026)
- the compound results in increased activation of protein kinase C activity, in Hippocampus, Synaptosomes (PMID 31264847)
- cycloheterophyllin inhibits the reaction [the compound results in increased activation of protein kinase C activity], in Hippocampus, Synaptosomes (PMID 31264847)
- [[Serotonin results in increased susceptibility to the compound] which results in decreased positive regulation of voltage-gated potassium channel activity] which results in decreased A-type (transient outward) potassium channel activity, in Middle Cerebral Artery, Myocytes, Smooth Muscle, Cells, Cultured (PMID 27789734)
- the compound results in increased calcium-mediated signaling, in Prefrontal Cortex, Synaptosomes (PMID 19073169)
- bisindolylmaleimide I inhibits the reaction [Vitamin B 12 inhibits the reaction [the compound results in increased calcium-mediated signaling]], in Prefrontal Cortex, Synaptosomes (PMID 19073169)
- Ro 31-8220 inhibits the reaction [Vitamin B 12 inhibits the reaction [the compound results in increased calcium-mediated signaling]], in Prefrontal Cortex, Synaptosomes (PMID 19073169)
- Vitamin B 12 inhibits the reaction [the compound results in increased calcium-mediated signaling], in Prefrontal Cortex, Synaptosomes (PMID 19073169)
- the compound results in increased cell death, in Liver (PMID 24378259)
- the compound results in increased cell death, in Kidney (PMID 24378259)
- the compound affects cellular calcium ion homeostasis, in Cerebral Cortex, Synaptosomes (PMID 33621091)
- the compound affects cellular calcium ion homeostasis, in Cerebral Cortex, Synaptosomes, Cytosol (PMID 35643327)
- [the compound affects cellular calcium ion homeostasis] which results in increased abundance of Calcium, in Cerebral Cortex, Presynaptic Terminals, Cytosol (PMID 35643327)
- bisindolylmaleimide I inhibits the reaction [[the compound affects cellular calcium ion homeostasis] which results in increased abundance of Calcium], in Cerebral Cortex, Presynaptic Terminals, Cytosol (PMID 35643327)
- lappaconitine inhibits the reaction [[the compound affects cellular calcium ion homeostasis] which results in increased abundance of Calcium], in Cerebral Cortex, Presynaptic Terminals, Cytosol (PMID 35643327)
- PD 98058 inhibits the reaction [[the compound affects cellular calcium ion homeostasis] which results in increased abundance of Calcium], in Cerebral Cortex, Presynaptic Terminals, Cytosol (PMID 35643327)
- typhaneoside inhibits the reaction [the compound affects cellular calcium ion homeostasis], in Cerebral Cortex, Synaptosomes (PMID 33621091)
- the compound inhibits the reaction [Tetrodotoxin inhibits the reaction [Rhodopsin results in increased evoked excitatory postsynaptic potential]], in Dorsal Raphe Nucleus, Serotonergic Neurons (PMID 27114535)
- the compound inhibits the reaction [Tetrodotoxin inhibits the reaction [Rhodopsin results in increased evoked excitatory postsynaptic potential]], in Dorsal Raphe Nucleus, GABAergic Neurons (PMID 27114535)
- the compound results in increased evoked excitatory postsynaptic potential, in CA1 Region, Hippocampal, Pyramidal Cells (PMID 34536444)
- the compound inhibits the reaction [Baclofen results in decreased excitatory postsynaptic potential], in Suprachiasmatic Nucleus, Neurons (PMID 16709723)
- the compound results in increased gamma-aminobutyric acid biosynthetic process, in Hippocampus, Neurons, Cells, Cultured (PMID 25917026)
- KCNIP1 mRNA promotes the reaction [the compound results in increased gamma-aminobutyric acid biosynthetic process], in Hippocampus, Neurons, Cells, Cultured (PMID 25917026)
- 2-(2-amino-3-methoxyphenyl)-4H-1-benzopyran-4-one inhibits the reaction [[the compound co-treated with Calcium Chloride] results in increased glutamate secretion], in Cerebral Cortex, Synaptosomes (PMID 33621091)
- [the compound co-treated with Calcium Chloride] results in increased glutamate secretion, in Cerebral Cortex, Synaptosomes (PMID 33621091)
- [the compound co-treated with Calcium deficiency] results in increased glutamate secretion, in Cerebral Cortex, Synaptosomes (PMID 35643327)
- the compound results in increased glutamate secretion, in Cerebral Cortex, Synaptosomes (PMID 35643327)
- [the compound results in increased membrane depolarization] which results in increased glutamate secretion, in Cerebral Cortex, Synaptosomes (PMID 35643327)
- bafilomycin A1 inhibits the reaction [[the compound co-treated with Calcium Chloride] results in increased glutamate secretion], in Cerebral Cortex, Synaptosomes (PMID 33621091)
- bafilomycin A1 inhibits the reaction [the compound results in increased glutamate secretion], in Cerebral Cortex, Synaptosomes (PMID 35643327)
- bafilomycin A1 promotes the reaction [lappaconitine inhibits the reaction [benzyloxyaspartate promotes the reaction [the compound results in increased glutamate secretion]]], in Cerebral Cortex, Synaptosomes (PMID 35643327)
- benzyloxyaspartate promotes the reaction [[the compound co-treated with Calcium Chloride] results in increased glutamate secretion], in Cerebral Cortex, Synaptosomes (PMID 33621091)
- benzyloxyaspartate promotes the reaction [the compound results in increased glutamate secretion], in Cerebral Cortex, Synaptosomes (PMID 35643327)
- bisindolylmaleimide I inhibits the reaction [[the compound co-treated with Calcium Chloride] results in increased glutamate secretion], in Cerebral Cortex, Synaptosomes (PMID 33621091)
- CGP 37157 inhibits the reaction [[the compound co-treated with Calcium Chloride] results in increased glutamate secretion], in Cerebral Cortex, Synaptosomes (PMID 33621091)
- Colforsin inhibits the reaction [lappaconitine inhibits the reaction [the compound results in increased glutamate secretion]], in Cerebral Cortex, Synaptosomes (PMID 35643327)
- Dantrolene inhibits the reaction [[the compound co-treated with Calcium Chloride] results in increased glutamate secretion], in Cerebral Cortex, Synaptosomes (PMID 33621091)
- Egtazic Acid inhibits the reaction [[the compound co-treated with Calcium Chloride] results in increased glutamate secretion], in Cerebral Cortex, Synaptosomes (PMID 33621091)
- FR 180204 inhibits the reaction [[the compound co-treated with Calcium Chloride] results in increased glutamate secretion], in Cerebral Cortex, Synaptosomes (PMID 33621091)
- lappaconitine inhibits the reaction [the compound results in increased glutamate secretion], in Cerebral Cortex, Synaptosomes (PMID 35643327)
- lappaconitine inhibits the reaction [benzyloxyaspartate promotes the reaction [the compound results in increased glutamate secretion]], in Cerebral Cortex, Synaptosomes (PMID 35643327)
- N-(2-(4-bromocinnamylamino)ethyl)-5-isoquinolinesulfonamide inhibits the reaction [[the compound co-treated with Calcium Chloride] results in increased glutamate secretion], in Cerebral Cortex, Synaptosomes (PMID 33621091)
- N-(2-(4-bromocinnamylamino)ethyl)-5-isoquinolinesulfonamide inhibits the reaction [lappaconitine inhibits the reaction [the compound results in increased glutamate secretion]], in Cerebral Cortex, Synaptosomes (PMID 35643327)
- omega-Agatoxin IVA inhibits the reaction [[the compound co-treated with Calcium Chloride] results in increased glutamate secretion], in Cerebral Cortex, Synaptosomes (PMID 33621091)
- omega-Conotoxin GVIA inhibits the reaction [[the compound co-treated with Calcium Chloride] results in increased glutamate secretion], in Cerebral Cortex, Synaptosomes (PMID 33621091)
- omega-conotoxin-MVIIC inhibits the reaction [the compound results in increased glutamate secretion], in Cerebral Cortex, Synaptosomes (PMID 35643327)
- SNX 482 inhibits the reaction [[the compound co-treated with Calcium Chloride] results in increased glutamate secretion], in Cerebral Cortex, Synaptosomes (PMID 33621091)
- typhaneoside inhibits the reaction [[the compound co-treated with Calcium Chloride] results in increased glutamate secretion], in Cerebral Cortex, Synaptosomes (PMID 33621091)
- typhaneoside inhibits the reaction [benzyloxyaspartate promotes the reaction [[the compound co-treated with Calcium Chloride] results in increased glutamate secretion]], in Cerebral Cortex, Synaptosomes (PMID 33621091)
- typhaneoside promotes the reaction [bisindolylmaleimide I inhibits the reaction [[the compound co-treated with Calcium Chloride] results in increased glutamate secretion]], in Cerebral Cortex, Synaptosomes (PMID 33621091)
- typhaneoside promotes the reaction [CGP 37157 inhibits the reaction [[the compound co-treated with Calcium Chloride] results in increased glutamate secretion]], in Cerebral Cortex, Synaptosomes (PMID 33621091)
- typhaneoside promotes the reaction [Dantrolene inhibits the reaction [[the compound co-treated with Calcium Chloride] results in increased glutamate secretion]], in Cerebral Cortex, Synaptosomes (PMID 33621091)
- typhaneoside promotes the reaction [N-(2-(4-bromocinnamylamino)ethyl)-5-isoquinolinesulfonamide inhibits the reaction [[the compound co-treated with Calcium Chloride] results in increased glutamate secretion]], in Cerebral Cortex, Synaptosomes (PMID 33621091)
- typhaneoside promotes the reaction [omega-Agatoxin IVA inhibits the reaction [[the compound co-treated with Calcium Chloride] results in increased glutamate secretion]], in Cerebral Cortex, Synaptosomes (PMID 33621091)
- typhaneoside promotes the reaction [SNX 482 inhibits the reaction [[the compound co-treated with Calcium Chloride] results in increased glutamate secretion]], in Cerebral Cortex, Synaptosomes (PMID 33621091)
- the compound inhibits the reaction [Tetrodotoxin inhibits the reaction [[Rhodopsin results in increased positive regulation of action potential] which results in increased inorganic cation import across plasma membrane]], in Dorsal Raphe Nucleus, Serotonergic Neurons (PMID 27114535)
- the compound results in increased membrane depolarization, in Cerebral Cortex, Synaptosomes (PMID 35643327)
- the compound results in decreased monoatomic ion transport, in Pituitary Gland, Cell Line, Tumor (PMID 16556441)
- the compound results in increased negative regulation of delayed rectifier potassium channel activity, in Heart Ventricles, Myocytes, Cardiac, Cells, Cultured (PMID 22975497)
- [Serotonin results in increased susceptibility to the compound] which results in increased negative regulation of large conductance calcium-activated potassium channel activity, in Middle Cerebral Artery, Myocytes, Smooth Muscle, Cells, Cultured (PMID 27789734)
- the compound results in decreased negative regulation of voltage-gated potassium channel activity, in Dorsal Raphe Nucleus (PMID 27114535)
- the compound results in decreased negative regulation of voltage-gated potassium channel activity, in Prefrontal Cortex (PMID 27114535)
- the compound inhibits the reaction [Tetrodotoxin inhibits the reaction [Rhodopsin results in increased positive regulation of action potential]], in Prefrontal Cortex, Pyramidal Cells (PMID 27114535)
- the compound inhibits the reaction [Methamphetamine results in increased positive regulation of apoptotic process], in Microglia (PMID 24533129)
- the compound results in increased positive regulation of cell death, in Hippocampus, Neurons, Cells, Cultured (PMID 25917026)
- carbamylhydrazine promotes the reaction [the compound results in increased positive regulation of cell death], in Hippocampus, Neurons, Cells, Cultured (PMID 25917026)
- KCNIP1 mRNA inhibits the reaction [the compound results in increased positive regulation of cell death], in Hippocampus, Neurons, Cells, Cultured (PMID 25917026)
- the compound results in increased positive regulation of cytosolic calcium ion concentration, in Hippocampus, Synaptosomes (PMID 28132918, 31264847)
- ciproxifan inhibits the reaction [the compound results in increased positive regulation of cytosolic calcium ion concentration], in Hippocampus, Synaptosomes (PMID 28132918)
- cycloheterophyllin inhibits the reaction [the compound results in increased positive regulation of cytosolic calcium ion concentration], in Hippocampus, Synaptosomes (PMID 31264847)
- 1-(4-fluorobenzoyl)-3-(((6-methoxy-2-naphthyl)oxy)methyl)azetidine-3-carboxylic acid inhibits the reaction [the compound results in increased positive regulation of glutamate secretion, neurotransmission], in Hippocampus, Synaptosomes (PMID 28132918)
- 2-(2-amino-3-methoxyphenyl)-4H-1-benzopyran-4-one inhibits the reaction [the compound results in increased positive regulation of glutamate secretion, neurotransmission], in Hippocampus, Synaptosomes (PMID 28132918, 31264847)
- 3-(4-octadecyl)benzoylacrylic acid inhibits the reaction [the compound results in increased positive regulation of glutamate secretion, neurotransmission], in Hippocampus, Synaptosomes (PMID 28132918)
- 4-(1H-imidazol-4-ylmethyl)piperidine promotes the reaction [the compound results in increased positive regulation of glutamate secretion, neurotransmission], in Hippocampus, Synaptosomes (PMID 28132918)
- the compound results in increased positive regulation of glutamate secretion, neurotransmission, in Hippocampus, Synaptosomes (PMID 28132918, 31264847)
- Arachidonic Acid promotes the reaction [the compound results in increased positive regulation of glutamate secretion, neurotransmission], in Hippocampus, Synaptosomes (PMID 28132918)
- bafilomycin A1 inhibits the reaction [the compound results in increased positive regulation of glutamate secretion, neurotransmission], in Hippocampus, Synaptosomes (PMID 28132918, 31264847)
- benzyloxyaspartate promotes the reaction [the compound results in increased positive regulation of glutamate secretion, neurotransmission], in Hippocampus, Synaptosomes (PMID 31264847)
- bisindolylmaleimide I inhibits the reaction [the compound results in increased positive regulation of glutamate secretion, neurotransmission], in Hippocampus, Synaptosomes (PMID 31264847)
- CGP 37157 inhibits the reaction [the compound results in increased positive regulation of glutamate secretion, neurotransmission], in Hippocampus, Synaptosomes (PMID 28132918, 31264847)
- ciproxifan inhibits the reaction [4-(1H-imidazol-4-ylmethyl)piperidine promotes the reaction [the compound results in increased positive regulation of glutamate secretion, neurotransmission]], in Hippocampus, Synaptosomes (PMID 28132918)
- ciproxifan inhibits the reaction [the compound results in increased positive regulation of glutamate secretion, neurotransmission], in Hippocampus, Synaptosomes (PMID 28132918)
- ciproxifan promotes the reaction [CGP 37157 inhibits the reaction [the compound results in increased positive regulation of glutamate secretion, neurotransmission]], in Hippocampus, Synaptosomes (PMID 28132918)
- ciproxifan promotes the reaction [Dantrolene inhibits the reaction [the compound results in increased positive regulation of glutamate secretion, neurotransmission]], in Hippocampus, Synaptosomes (PMID 28132918)
- cycloheterophyllin inhibits the reaction [the compound results in increased positive regulation of glutamate secretion, neurotransmission], in Hippocampus, Synaptosomes (PMID 31264847)
- cycloheterophyllin inhibits the reaction [benzyloxyaspartate promotes the reaction [the compound results in increased positive regulation of glutamate secretion, neurotransmission]], in Hippocampus, Synaptosomes (PMID 31264847)
- cycloheterophyllin promotes the reaction [2-(2-amino-3-methoxyphenyl)-4H-1-benzopyran-4-one inhibits the reaction [the compound results in increased positive regulation of glutamate secretion, neurotransmission]], in Hippocampus, Synaptosomes (PMID 31264847)
- cycloheterophyllin promotes the reaction [CGP 37157 inhibits the reaction [the compound results in increased positive regulation of glutamate secretion, neurotransmission]], in Hippocampus, Synaptosomes (PMID 31264847)
- cycloheterophyllin promotes the reaction [Dantrolene inhibits the reaction [the compound results in increased positive regulation of glutamate secretion, neurotransmission]], in Hippocampus, Synaptosomes (PMID 31264847)
- cycloheterophyllin promotes the reaction [N-(2-(4-bromocinnamylamino)ethyl)-5-isoquinolinesulfonamide inhibits the reaction [the compound results in increased positive regulation of glutamate secretion, neurotransmission]], in Hippocampus, Synaptosomes (PMID 31264847)
- cycloheterophyllin promotes the reaction [omega-Agatoxin IVA inhibits the reaction [the compound results in increased positive regulation of glutamate secretion, neurotransmission]], in Hippocampus, Synaptosomes (PMID 31264847)
- cycloheterophyllin promotes the reaction [omega-Conotoxin GVIA inhibits the reaction [the compound results in increased positive regulation of glutamate secretion, neurotransmission]], in Hippocampus, Synaptosomes (PMID 31264847)
- Dantrolene inhibits the reaction [the compound results in increased positive regulation of glutamate secretion, neurotransmission], in Hippocampus, Synaptosomes (PMID 28132918, 31264847)
- Dinoprostone promotes the reaction [the compound results in increased positive regulation of glutamate secretion, neurotransmission], in Hippocampus, Synaptosomes (PMID 28132918)
- Egtazic Acid inhibits the reaction [the compound results in increased positive regulation of glutamate secretion, neurotransmission], in Hippocampus, Synaptosomes (PMID 28132918, 31264847)
- FR 180204 inhibits the reaction [the compound results in increased positive regulation of glutamate secretion, neurotransmission], in Hippocampus, Synaptosomes (PMID 28132918)
- N-(2-(4-bromocinnamylamino)ethyl)-5-isoquinolinesulfonamide inhibits the reaction [the compound results in increased positive regulation of glutamate secretion, neurotransmission], in Hippocampus, Synaptosomes (PMID 31264847)
- omega-Agatoxin IVA inhibits the reaction [the compound results in increased positive regulation of glutamate secretion, neurotransmission], in Hippocampus, Synaptosomes (PMID 31264847)
- omega-Conotoxin GVIA inhibits the reaction [the compound results in increased positive regulation of glutamate secretion, neurotransmission], in Hippocampus, Synaptosomes (PMID 31264847)
- omega-conotoxin-MVIIC inhibits the reaction [the compound results in increased positive regulation of glutamate secretion, neurotransmission], in Hippocampus, Synaptosomes (PMID 28132918, 31264847)
- Pertussis Toxin inhibits the reaction [ciproxifan inhibits the reaction [the compound results in increased positive regulation of glutamate secretion, neurotransmission]], in Hippocampus, Synaptosomes (PMID 28132918)
- the compound inhibits the reaction [Tetrodotoxin inhibits the reaction [Rhodopsin results in increased positive regulation of inhibitory postsynaptic potential]], in Dorsal Raphe Nucleus, Serotonergic Neurons (PMID 27114535)
- the compound results in increased positive regulation of mini excitatory postsynaptic potential, in Hippocampus (PMID 28132918)
- ciproxifan inhibits the reaction [the compound results in increased positive regulation of mini excitatory postsynaptic potential], in Hippocampus (PMID 28132918)
- the compound results in increased positive regulation of neuronal action potential, in Cerebral Cortex, Neurons, Cells, Cultured (PMID 29596924)
- the compound results in increased positive regulation of neuronal action potential, in Embryo, Mammalian, Hippocampus, Neurons, Cells, Cultured (PMID 34536444)
- the compound results in decreased positive regulation of potassium ion transmembrane transporter activity, in Middle Cerebral Artery, Myocytes, Smooth Muscle, Cells, Cultured (PMID 27789734)
- [Serotonin results in increased susceptibility to the compound] which results in decreased positive regulation of voltage-gated potassium channel activity, in Middle Cerebral Artery, Myocytes, Smooth Muscle, Cells, Cultured (PMID 27789734)
- the compound affects regulation of action potential firing pattern, in Thalamic Nuclei (PMID 36669621)
- ezogabine inhibits the reaction [the compound affects regulation of action potential firing pattern], in Thalamic Nuclei (PMID 36669621)
- the compound affects regulation of membrane potential, in Prefrontal Cortex, Synaptosomes (PMID 19073169)
- the compound results in decreased spike train, in Brain, Neurons (PMID 29432603)
- the compound results in increased trans-synaptic signaling, in Embryo, Mammalian, Hippocampus, Neurons, Cells, Cultured (PMID 34536444)
- [[the compound co-treated with 1H-(1,2,4)oxadiazolo(4,3-a)quinoxalin-1-one] co-treated with iberiotoxin] inhibits the reaction [linsidomine inhibits the reaction [Phenylephrine results in increased vasoconstriction]], in Mesenteric Arteries (PMID 11429390)
- [the compound co-treated with 1H-(1,2,4)oxadiazolo(4,3-a)quinoxalin-1-one] inhibits the reaction [linsidomine inhibits the reaction [Phenylephrine results in increased vasoconstriction]], in Mesenteric Arteries (PMID 11429390)
- the compound inhibits the reaction [linsidomine inhibits the reaction [Phenylephrine results in increased vasoconstriction]], in Mesenteric Arteries (PMID 11429390)
- the compound inhibits the reaction [naringenin inhibits the reaction [Phenylephrine results in increased vasoconstriction]], in Aorta (PMID 34411564)
- [iberiotoxin co-treated with the compound] inhibits the reaction [linsidomine inhibits the reaction [Phenylephrine results in increased vasoconstriction]], in Mesenteric Arteries (PMID 11429390)
- the compound results in decreased voltage-gated potassium channel activity, in Pancreas, Insulin-Secreting Cells, Cells, Cultured (PMID 29183753)

Compound: 4-Aminopyridine (MeSH D015761)
